# Mfla_0336 regulon

Organism: Methylobacillus flagellatus KT
Source: RegPrecise 3
Regulator type: Transcription factor
Size: 2 genes in 1 operons
Method: comparative genomics reconstruction; positions are relative to the first gene's start codon

Regulated operons:
- fdhA2-Mfla_0337. Site: AACTGTACCCTAAAA-(10)-TTCTGTATCTGGTTT at -148 (score 7.7). Genes: fdhA2 (Mfla_0338): Putative formate dehydrogenase oxidoreductase protein; Mfla_0337: hypothetical protein.

Regulator family: GntR/MocR
Regulator locus tag: Mfla_0336
Regulog: Mfla_0336 - Various betaproteobacteria
